Signalling family: Adhesion by antigen THY1
Organism: Homo sapiens
Source: CellPhoneDB v5

Ligand -> receptor pairs (+ joins subunits):
THY1 -> ADGRE5 (adhesion-adhesion)
THY1 -> ADGRE2 (adhesion-adhesion)
THY1 -> ITGB2+ITGAM (adhesion-adhesion; PMID 15850796)
THY1 -> ITGAV+ITGB3 (adhesion-adhesion; PMID 29212879, 18346467)
THY1 -> ITGAX+ITGB2 (adhesion-adhesion; PMID 15850796)

Ligand-side genes: THY1 (Thy-1 membrane glycoprotein)
Receptor genes: ADGRE2 (Adhesion G protein-coupled receptor E2); ADGRE5 (Adhesion G protein-coupled receptor E5); ITGAM (Integrin alpha-M); ITGAV (Integrin alpha-V); ITGAX (Integrin alpha-X); ITGB2 (Integrin beta-2); ITGB3 (Integrin beta-3)